Organism: Homo sapiens
Source: HGNC, mainclass

Members (18):
1. ACTL6A, BRD8, DMAP1, EP400, EPC1, EPC2, ING3, JAZF1, KAT5, MBTD1, MEAF6, MORF4L1, MRGBP, RUVBL1, RUVBL2, TRRAP, VPS72, YEATS4

Category: Tip60/Nua4 histone acetyltransferase complex subunits